An enzyme

[Reaction]
- vanillate + O2 + NADH + H+ = 3,4-dihydroxybenzoate + NAD+ + H2O + formaldehyde

[Reactions in KEGG]
- Vanillate + Oxygen + NADH + H+ <=> 3,4-Dihydroxybenzoate + NAD+ + H2O + Formaldehyde (R05274)

[Substrates]
- vanillate; O2; NADH; H+

[Products]
- 3,4-dihydroxybenzoate; NAD+; H2O; formaldehyde

[Pathways]
- Aminobenzoate degradation (map00627)
- Microbial metabolism in diverse environments (map01120)

Name of this enzyme: vanillate monooxygenase
EC 1.14.13.82
Class: Oxidoreductases > Acting on paired donors, with incorporation or reduction of molecular oxygen > With NADH or NADPH as one donor, and incorporation of one atom of oxygen into the other donor
Systematic name: vanillate:oxygen oxidoreductase (demethylating)
Also called: 4-hydroxy-3-methoxybenzoate demethylase; vanillate demethylase

[Comment]
- Forms part of the vanillin degradation pathway in Arthrobacter sp.

[Orthologs]
- vanillate monooxygenase (vanA, K03862)

[History]
- EC 1.14.13.82 created 2000 as EC 1.2.3.12, transferred 2003 to EC 1.14.13.82

[References]
- Brunel F and Davison J. Cloning and sequencing of Pseudomonas genes encoding vanillate demethylase. J Bacteriol 170:4924-30 (1988) PMID:3170489
- Priefert H et al. Molecular characterization of genes of Pseudomonas sp. strain HR199 involved in bioconversion of vanillin to protocatechuate. J Bacteriol 179:2595-607 (1997) PMID:9098058
